ModelSEED biochemistry: EC 4.1.1 (part 3 of 3)

339 reactions.

phosphatidylserine decarboxylase (rxn36963): H+ + 1-(9Z-hexadecenoyl)-2-(9Z,12Z,15Z-octadecatrienoyl)-sn-glycero-3-phosphoserine => CO2 + 1-(9Z-hexadecenoyl)-2-(9Z,12Z,15Z-octadecatrienoyl)-sn-glycero-3-phosphoethanolamine. EC 4.1.1.65; MetaCyc PHOSPHASERDECARB-RXN; also called PS decarboxylase; phosphatidyl-L-serine carboxy-lyase; phosphatidyl-L-serine carboxy-lyase (phosphatidylethanolamine-forming)
phosphatidylserine decarboxylase (rxn36964): H+ + 1-18:0-2-18:1-phosphatidylserine => CO2 + 1-18:0-2-18:1-phosphatidylethanolamine. EC 4.1.1.65; MetaCyc PHOSPHASERDECARB-RXN; also called PS decarboxylase; phosphatidyl-L-serine carboxy-lyase; phosphatidyl-L-serine carboxy-lyase (phosphatidylethanolamine-forming)
phosphatidylserine decarboxylase (rxn36965): H+ + 1-18:0-2-18:2-phosphatidylserine => CO2 + 1-18:0-2-18:2-phosphatidylethanolamine. EC 4.1.1.65; MetaCyc PHOSPHASERDECARB-RXN; also called PS decarboxylase; phosphatidyl-L-serine carboxy-lyase; phosphatidyl-L-serine carboxy-lyase (phosphatidylethanolamine-forming)
phosphatidylserine decarboxylase (rxn36966): H+ + 1-18:0-2-18:3-phosphatidylserine => CO2 + 1-18:0-2-18:3-phosphatidylethanolamine. EC 4.1.1.65; MetaCyc PHOSPHASERDECARB-RXN; also called PS decarboxylase; phosphatidyl-L-serine carboxy-lyase; phosphatidyl-L-serine carboxy-lyase (phosphatidylethanolamine-forming)
phosphatidylserine decarboxylase (rxn36967): H+ + 1-(9Z-octadecenoyl)-2-(9Z,12Z-octadecadienoyl)-sn-glycero-3-phosphoserine => CO2 + 1-(9Z-octadecenoyl)-2-(9Z,12Z-octadecadienoyl)-sn-glycero-3-phosphoethanolamine. EC 4.1.1.65; MetaCyc PHOSPHASERDECARB-RXN; also called PS decarboxylase; phosphatidyl-L-serine carboxy-lyase; phosphatidyl-L-serine carboxy-lyase (phosphatidylethanolamine-forming)
phosphatidylserine decarboxylase (rxn36968): H+ + 1,2-(9Z,12Z,15Z-octadecatrienoyl)-sn-glycero-3-phosphoserine => CO2 + 1,2-(9Z,12Z,15Z-octadecatrienoyl)-sn-glycero-3-phosphoethanolamine. EC 4.1.1.65; MetaCyc PHOSPHASERDECARB-RXN; also called PS decarboxylase; phosphatidyl-L-serine carboxy-lyase; phosphatidyl-L-serine carboxy-lyase (phosphatidylethanolamine-forming)
phosphatidylserine decarboxylase (rxn36969): H+ + 1-20:0-2-18:2-phosphatidylserine => CO2 + 1-20:0-2-18:2-phosphatidylethanolamine. EC 4.1.1.65; MetaCyc PHOSPHASERDECARB-RXN; also called PS decarboxylase; phosphatidyl-L-serine carboxy-lyase; phosphatidyl-L-serine carboxy-lyase (phosphatidylethanolamine-forming)
phosphatidylserine decarboxylase (rxn36970): H+ + 1-(11Z-eicosenoyl)-2-(9Z,12Z-octadecadienoyl)-sn-glycero-3-phosphoserine => CO2 + 1-(11Z-eicosenoyl)-2-(9Z,12Z-octadecadienoyl)-sn-glycero-3-phosphoethanolamine. EC 4.1.1.65; MetaCyc PHOSPHASERDECARB-RXN; also called PS decarboxylase; phosphatidyl-L-serine carboxy-lyase; phosphatidyl-L-serine carboxy-lyase (phosphatidylethanolamine-forming)
phosphatidylserine decarboxylase (rxn36971): H+ + 1-20:0-2-18:3-phosphatidylserine => CO2 + 1-20:0-2-18:3-phosphatidylethanolamine. EC 4.1.1.65; MetaCyc PHOSPHASERDECARB-RXN; also called PS decarboxylase; phosphatidyl-L-serine carboxy-lyase; phosphatidyl-L-serine carboxy-lyase (phosphatidylethanolamine-forming)
phosphatidylserine decarboxylase (rxn36972): H+ + 1-(11Z-eicosenoyl)-2-(9Z,12Z,15Z-octadecadienoyl)-sn-glycero-3-phosphoserine => CO2 + 1-(11Z-eicosenoyl)-2-(9Z,12Z,15Z-octadecatrienoyl)-sn-glycero-3-phosphoethanolamine. EC 4.1.1.65; MetaCyc PHOSPHASERDECARB-RXN; also called PS decarboxylase; phosphatidyl-L-serine carboxy-lyase; phosphatidyl-L-serine carboxy-lyase (phosphatidylethanolamine-forming)
phosphatidylserine decarboxylase (rxn36973): H+ + 1-(11Z,14Z-eicosadienoyl)-2-(9Z,12Z-octadecatrienoyl)-sn-glycero-3-phosphoserine => CO2 + 1-(11Z,14Z-eicosadienoyl)-2-(9Z,12Z-octadecadienoyl)-sn-glycero-3-phosphoethanolamine. EC 4.1.1.65; MetaCyc PHOSPHASERDECARB-RXN; also called PS decarboxylase; phosphatidyl-L-serine carboxy-lyase; phosphatidyl-L-serine carboxy-lyase (phosphatidylethanolamine-forming)
phosphatidylserine decarboxylase (rxn36974): H+ + 1-(11Z,14Z-eicosadienoyl)-2-(9Z,12Z,15Z-octadecadienoyl)-sn-glycero-3-phosphoserine => CO2 + 1-(11Z,14Z-eicosadienoyl)-2-(9Z,12Z,15Z-octadecatrienoyl)-sn-glycero-3-phosphoethanolamine. EC 4.1.1.65; MetaCyc PHOSPHASERDECARB-RXN; also called PS decarboxylase; phosphatidyl-L-serine carboxy-lyase; phosphatidyl-L-serine carboxy-lyase (phosphatidylethanolamine-forming)
phosphatidylserine decarboxylase (rxn36975): H+ + 1-(11Z,14Z,17Z-eicosatrienoyl)-2-(9Z,12Z,15Z-octadecadienoyl)-sn-glycero-3-phosphoserine => CO2 + 1-(11Z,14Z,17Z-eicosatrienoyl)-2-(9Z,12Z,15Z-octadecatrienoyl)-sn-glycero-3-phosphoethanolamine. EC 4.1.1.65; MetaCyc PHOSPHASERDECARB-RXN; also called PS decarboxylase; phosphatidyl-L-serine carboxy-lyase; phosphatidyl-L-serine carboxy-lyase (phosphatidylethanolamine-forming)
phosphatidylserine decarboxylase (rxn36976): H+ + 1-22:0-2-18:3-phosphatidylserine => CO2 + 1-22:0-2-18:3-phosphatidylethanolamine. EC 4.1.1.65; MetaCyc PHOSPHASERDECARB-RXN; also called PS decarboxylase; phosphatidyl-L-serine carboxy-lyase; phosphatidyl-L-serine carboxy-lyase (phosphatidylethanolamine-forming)
phosphatidylserine decarboxylase (rxn36977): H+ + 1-24:0-2-18:2-phosphatidylserine => CO2 + 1-24:0-2-18:2-phosphatidylethanolamine. EC 4.1.1.65; MetaCyc PHOSPHASERDECARB-RXN; also called PS decarboxylase; phosphatidyl-L-serine carboxy-lyase; phosphatidyl-L-serine carboxy-lyase (phosphatidylethanolamine-forming)
phosphatidylserine decarboxylase (rxn36978): H+ + 1-24:0-2-18:3-phosphatidylserine => CO2 + 1-24:0-2-18:3-phosphatidylethanolamine. EC 4.1.1.65; MetaCyc PHOSPHASERDECARB-RXN; also called PS decarboxylase; phosphatidyl-L-serine carboxy-lyase; phosphatidyl-L-serine carboxy-lyase (phosphatidylethanolamine-forming)
phosphatidylserine decarboxylase (rxn36979): H+ + 1-(15Z-tetracosenoyl)-2-(9Z,12Z-octadecadienoyl)-sn-glycero-3-phosphoserine => CO2 + 1-(15Z-tetracosenoyl)-2-(9Z,12Z-octadecadienoyl)-sn-glycero-3-phosphoethanolamine. EC 4.1.1.65; MetaCyc PHOSPHASERDECARB-RXN; also called PS decarboxylase; phosphatidyl-L-serine carboxy-lyase; phosphatidyl-L-serine carboxy-lyase (phosphatidylethanolamine-forming)
phosphatidylserine decarboxylase (rxn36980): H+ + 1-(15Z-tetracosenoyl)-2-(9Z,12Z,15Z-octadecadienoyl)-sn-glycero-3-phosphoserine => CO2 + 1-(15Z-tetracosenoyl)-2-(9Z,12Z,15Z-octadecatrienoyl)-sn-glycero-3-phosphoethanolamine. EC 4.1.1.65; MetaCyc PHOSPHASERDECARB-RXN; also called PS decarboxylase; phosphatidyl-L-serine carboxy-lyase; phosphatidyl-L-serine carboxy-lyase (phosphatidylethanolamine-forming)
phosphatidylserine decarboxylase (rxn36981): H+ + phosphatidylserine (dioctadecanoyl, n-C18:0) => CO2 + phosphatidylethanolamine (dioctadecanoyl, n-C18:0). EC 4.1.1.65; MetaCyc PHOSPHASERDECARB-RXN; also called PS decarboxylase; phosphatidyl-L-serine carboxy-lyase; phosphatidyl-L-serine carboxy-lyase (phosphatidylethanolamine-forming); obsolete duplicate of rxn36958
phosphatidylserine decarboxylase (rxn36982): H+ + 1,2-dipalmitoyl-phosphatidylserine => CO2 + 1,2-dipalmitoyl-phosphatidyl-ethanolamine. EC 4.1.1.65; MetaCyc PHOSPHASERDECARB-RXN; also called PS decarboxylase; phosphatidyl-L-serine carboxy-lyase; phosphatidyl-L-serine carboxy-lyase (phosphatidylethanolamine-forming); obsolete duplicate of rxn36959
phosphatidylserine decarboxylase (rxn36983): H+ + 1-Hexadecanoyl-2-(9Z-octadecenoyl)-sn-glycero-3-phosphoserine => CO2 + 1-Hexadecanoyl-2-(9Z-octadecenoyl)-sn-glycero-3-phosphoethanolamine. EC 4.1.1.65; MetaCyc PHOSPHASERDECARB-RXN; also called PS decarboxylase; phosphatidyl-L-serine carboxy-lyase; phosphatidyl-L-serine carboxy-lyase (phosphatidylethanolamine-forming); obsolete duplicate of rxn36960
phosphatidylserine decarboxylase (rxn36984): H+ + 1-16:0-2-18:2-phosphatidylserine => CO2 + 1-16:0-2-18:2-phosphatidylethanolamine. EC 4.1.1.65; MetaCyc PHOSPHASERDECARB-RXN; also called PS decarboxylase; phosphatidyl-L-serine carboxy-lyase; phosphatidyl-L-serine carboxy-lyase (phosphatidylethanolamine-forming); obsolete duplicate of rxn36961
phosphatidylserine decarboxylase (rxn36985): H+ + 1-16:0-2-18:3-phosphatidylserine => CO2 + 1-16:0-2-18:3-phosphatidylethanolamine. EC 4.1.1.65; MetaCyc PHOSPHASERDECARB-RXN; also called PS decarboxylase; phosphatidyl-L-serine carboxy-lyase; phosphatidyl-L-serine carboxy-lyase (phosphatidylethanolamine-forming); obsolete duplicate of rxn36962
phosphatidylserine decarboxylase (rxn36986): H+ + 1-(9Z-hexadecenoyl)-2-(9Z,12Z,15Z-octadecatrienoyl)-sn-glycero-3-phosphoserine => CO2 + 1-(9Z-hexadecenoyl)-2-(9Z,12Z,15Z-octadecatrienoyl)-sn-glycero-3-phosphoethanolamine. EC 4.1.1.65; MetaCyc PHOSPHASERDECARB-RXN; also called PS decarboxylase; phosphatidyl-L-serine carboxy-lyase; phosphatidyl-L-serine carboxy-lyase (phosphatidylethanolamine-forming); obsolete duplicate of rxn36963
phosphatidylserine decarboxylase (rxn36987): H+ + 1-18:0-2-18:1-phosphatidylserine => CO2 + 1-18:0-2-18:1-phosphatidylethanolamine. EC 4.1.1.65; MetaCyc PHOSPHASERDECARB-RXN; also called PS decarboxylase; phosphatidyl-L-serine carboxy-lyase; phosphatidyl-L-serine carboxy-lyase (phosphatidylethanolamine-forming); obsolete duplicate of rxn36964
phosphatidylserine decarboxylase (rxn36988): H+ + 1-18:0-2-18:2-phosphatidylserine => CO2 + 1-18:0-2-18:2-phosphatidylethanolamine. EC 4.1.1.65; MetaCyc PHOSPHASERDECARB-RXN; also called PS decarboxylase; phosphatidyl-L-serine carboxy-lyase; phosphatidyl-L-serine carboxy-lyase (phosphatidylethanolamine-forming); obsolete duplicate of rxn36965
phosphatidylserine decarboxylase (rxn36989): H+ + 1-18:0-2-18:3-phosphatidylserine => CO2 + 1-18:0-2-18:3-phosphatidylethanolamine. EC 4.1.1.65; MetaCyc PHOSPHASERDECARB-RXN; also called PS decarboxylase; phosphatidyl-L-serine carboxy-lyase; phosphatidyl-L-serine carboxy-lyase (phosphatidylethanolamine-forming); obsolete duplicate of rxn36966
phosphatidylserine decarboxylase (rxn36990): H+ + 1-(9Z-octadecenoyl)-2-(9Z,12Z-octadecadienoyl)-sn-glycero-3-phosphoserine => CO2 + 1-(9Z-octadecenoyl)-2-(9Z,12Z-octadecadienoyl)-sn-glycero-3-phosphoethanolamine. EC 4.1.1.65; MetaCyc PHOSPHASERDECARB-RXN; also called PS decarboxylase; phosphatidyl-L-serine carboxy-lyase; phosphatidyl-L-serine carboxy-lyase (phosphatidylethanolamine-forming); obsolete duplicate of rxn36967
phosphatidylserine decarboxylase (rxn36991): H+ + 1,2-(9Z,12Z,15Z-octadecatrienoyl)-sn-glycero-3-phosphoserine => CO2 + 1,2-(9Z,12Z,15Z-octadecatrienoyl)-sn-glycero-3-phosphoethanolamine. EC 4.1.1.65; MetaCyc PHOSPHASERDECARB-RXN; also called PS decarboxylase; phosphatidyl-L-serine carboxy-lyase; phosphatidyl-L-serine carboxy-lyase (phosphatidylethanolamine-forming); obsolete duplicate of rxn36968
phosphatidylserine decarboxylase (rxn36992): H+ + 1-20:0-2-18:2-phosphatidylserine => CO2 + 1-20:0-2-18:2-phosphatidylethanolamine. EC 4.1.1.65; MetaCyc PHOSPHASERDECARB-RXN; also called PS decarboxylase; phosphatidyl-L-serine carboxy-lyase; phosphatidyl-L-serine carboxy-lyase (phosphatidylethanolamine-forming); obsolete duplicate of rxn36969
phosphatidylserine decarboxylase (rxn36993): H+ + 1-(11Z-eicosenoyl)-2-(9Z,12Z-octadecadienoyl)-sn-glycero-3-phosphoserine => CO2 + 1-(11Z-eicosenoyl)-2-(9Z,12Z-octadecadienoyl)-sn-glycero-3-phosphoethanolamine. EC 4.1.1.65; MetaCyc PHOSPHASERDECARB-RXN; also called PS decarboxylase; phosphatidyl-L-serine carboxy-lyase; phosphatidyl-L-serine carboxy-lyase (phosphatidylethanolamine-forming); obsolete duplicate of rxn36970
phosphatidylserine decarboxylase (rxn36994): H+ + 1-20:0-2-18:3-phosphatidylserine => CO2 + 1-20:0-2-18:3-phosphatidylethanolamine. EC 4.1.1.65; MetaCyc PHOSPHASERDECARB-RXN; also called PS decarboxylase; phosphatidyl-L-serine carboxy-lyase; phosphatidyl-L-serine carboxy-lyase (phosphatidylethanolamine-forming); obsolete duplicate of rxn36971
phosphatidylserine decarboxylase (rxn36995): H+ + 1-(11Z-eicosenoyl)-2-(9Z,12Z,15Z-octadecadienoyl)-sn-glycero-3-phosphoserine => CO2 + 1-(11Z-eicosenoyl)-2-(9Z,12Z,15Z-octadecatrienoyl)-sn-glycero-3-phosphoethanolamine. EC 4.1.1.65; MetaCyc PHOSPHASERDECARB-RXN; also called PS decarboxylase; phosphatidyl-L-serine carboxy-lyase; phosphatidyl-L-serine carboxy-lyase (phosphatidylethanolamine-forming); obsolete duplicate of rxn36972
phosphatidylserine decarboxylase (rxn36996): H+ + 1-(11Z,14Z-eicosadienoyl)-2-(9Z,12Z-octadecatrienoyl)-sn-glycero-3-phosphoserine => CO2 + 1-(11Z,14Z-eicosadienoyl)-2-(9Z,12Z-octadecadienoyl)-sn-glycero-3-phosphoethanolamine. EC 4.1.1.65; MetaCyc PHOSPHASERDECARB-RXN; also called PS decarboxylase; phosphatidyl-L-serine carboxy-lyase; phosphatidyl-L-serine carboxy-lyase (phosphatidylethanolamine-forming); obsolete duplicate of rxn36973
phosphatidylserine decarboxylase (rxn36997): H+ + 1-(11Z,14Z-eicosadienoyl)-2-(9Z,12Z,15Z-octadecadienoyl)-sn-glycero-3-phosphoserine => CO2 + 1-(11Z,14Z-eicosadienoyl)-2-(9Z,12Z,15Z-octadecatrienoyl)-sn-glycero-3-phosphoethanolamine. EC 4.1.1.65; MetaCyc PHOSPHASERDECARB-RXN; also called PS decarboxylase; phosphatidyl-L-serine carboxy-lyase; phosphatidyl-L-serine carboxy-lyase (phosphatidylethanolamine-forming); obsolete duplicate of rxn36974
phosphatidylserine decarboxylase (rxn36998): H+ + 1-(11Z,14Z,17Z-eicosatrienoyl)-2-(9Z,12Z,15Z-octadecadienoyl)-sn-glycero-3-phosphoserine => CO2 + 1-(11Z,14Z,17Z-eicosatrienoyl)-2-(9Z,12Z,15Z-octadecatrienoyl)-sn-glycero-3-phosphoethanolamine. EC 4.1.1.65; MetaCyc PHOSPHASERDECARB-RXN; also called PS decarboxylase; phosphatidyl-L-serine carboxy-lyase; phosphatidyl-L-serine carboxy-lyase (phosphatidylethanolamine-forming); obsolete duplicate of rxn36975
phosphatidylserine decarboxylase (rxn36999): H+ + 1-22:0-2-18:3-phosphatidylserine => CO2 + 1-22:0-2-18:3-phosphatidylethanolamine. EC 4.1.1.65; MetaCyc PHOSPHASERDECARB-RXN; also called PS decarboxylase; phosphatidyl-L-serine carboxy-lyase; phosphatidyl-L-serine carboxy-lyase (phosphatidylethanolamine-forming); obsolete duplicate of rxn36976
phosphatidylserine decarboxylase (rxn37000): H+ + 1-24:0-2-18:2-phosphatidylserine => CO2 + 1-24:0-2-18:2-phosphatidylethanolamine. EC 4.1.1.65; MetaCyc PHOSPHASERDECARB-RXN; also called PS decarboxylase; phosphatidyl-L-serine carboxy-lyase; phosphatidyl-L-serine carboxy-lyase (phosphatidylethanolamine-forming); obsolete duplicate of rxn36977
phosphatidylserine decarboxylase (rxn37001): H+ + 1-24:0-2-18:3-phosphatidylserine => CO2 + 1-24:0-2-18:3-phosphatidylethanolamine. EC 4.1.1.65; MetaCyc PHOSPHASERDECARB-RXN; also called PS decarboxylase; phosphatidyl-L-serine carboxy-lyase; phosphatidyl-L-serine carboxy-lyase (phosphatidylethanolamine-forming); obsolete duplicate of rxn36978
phosphatidylserine decarboxylase (rxn37002): H+ + 1-(15Z-tetracosenoyl)-2-(9Z,12Z-octadecadienoyl)-sn-glycero-3-phosphoserine => CO2 + 1-(15Z-tetracosenoyl)-2-(9Z,12Z-octadecadienoyl)-sn-glycero-3-phosphoethanolamine. EC 4.1.1.65; MetaCyc PHOSPHASERDECARB-RXN; also called PS decarboxylase; phosphatidyl-L-serine carboxy-lyase; phosphatidyl-L-serine carboxy-lyase (phosphatidylethanolamine-forming); obsolete duplicate of rxn36979
phosphatidylserine decarboxylase (rxn37003): H+ + 1-(15Z-tetracosenoyl)-2-(9Z,12Z,15Z-octadecadienoyl)-sn-glycero-3-phosphoserine => CO2 + 1-(15Z-tetracosenoyl)-2-(9Z,12Z,15Z-octadecatrienoyl)-sn-glycero-3-phosphoethanolamine. EC 4.1.1.65; MetaCyc PHOSPHASERDECARB-RXN; also called PS decarboxylase; phosphatidyl-L-serine carboxy-lyase; phosphatidyl-L-serine carboxy-lyase (phosphatidylethanolamine-forming); obsolete duplicate of rxn36980
uracil-5-carboxylate carboxy-lyase (uracil-forming) (rxn00716): H+ + Uracil 5-carboxylate => CO2 + Uracil. EC 4.1.1.66; KEGG R00973; MetaCyc URACIL-5-CARBOXYLATE-DECARBOXYLASE-RXN; Rhea 17685, 17686, 17687, 17688; also called Uracil-5-carboxylate carboxy-lyase; uracil-5-carboxylate carboxy-lyase; uracil-5-carboxylate decarboxylase; uracil-5-carboxylic acid decarboxylase
uracil-5-carboxylate carboxy-lyase (uracil-forming) (rxn33735): H+ + Uracil 5-carboxylate => CO2 + Uracil. EC 4.1.1.66; KEGG R00973; MetaCyc URACIL-5-CARBOXYLATE-DECARBOXYLASE-RXN; Rhea 17685, 17686, 17687, 17688; also called Uracil-5-carboxylate carboxy-lyase; uracil-5-carboxylate carboxy-lyase; uracil-5-carboxylate decarboxylase; uracil-5-carboxylic acid decarboxylase; obsolete duplicate of rxn00716
UDP-D-galacturonate carboxy-lyase (rxn01910): H+ + UDPgalacturonate => CO2 + UDP-L-arabinose. EC 4.1.1.67; KEGG R02636; MetaCyc UDP-GALACTURONATE-DECARBOXYLASE-RXN; Rhea 19725, 19726, 19727, 19728
UDP-galacturonate decarboxylase (rxn27407): H+ + UDPgalacturonate => CO2 + UDP-L-ARABINOSE. EC 4.1.1.67; MetaCyc UDP-GALACTURONATE-DECARBOXYLASE-RXN; also called UDP-D-galacturonate carboxy-lyase; UDP-D-galacturonate carboxy-lyase (UDP-L-arabinose-forming); UDP-galacturonic acid decarboxylase; UDPGalUA carboxy lyase
5-Oxopent-3-ene-1,2,5-tricarboxylate carboxy-lyase (rxn02884): H+ + 5-Carboxy-2-oxohept-3-enedioate => CO2 + 2-Oxohept-3-enedioate. EC 4.1.1.68; KEGG R04133; MetaCyc 4.1.1.68-RXN; Rhea 14397, 14398, 14399, 14400, 38031, 38032; also called 5-carboxymethyl-2-oxo-hex-3-ene-1,6-dioate decarboxylase; 5-oxopent-3-ene-1,2,5-tricarboxylate carboxy-lyase (2-oxohept-3-enedioate-forming); 5-oxopent-3-ene-1,2,5-tricarboxylate decarboxylase
5-oxopent-3-ene-1,2,5-tricarboxylate carboxy-lyase (rxn03041): H+ + 5-Carboxy-2-oxohept-3-enedioate => CO2 + 2-Hydroxyhepta-2,4-dienedioate. EC 4.1.1.68; KEGG R04380; MetaCyc CARBOXY-OXOHEPT-ENEDIOATE-DECARBOXY-RXN; BiGG OPTCCL, R04380; also called 2-hydroxyhepta-2,4-dienedioate carboxylase
3,4-Dihydroxyphthalate carboxy-lyase (3,4-dihydroxybenzoate-forming) (rxn01195): H+ + 3,4-Dihydroxyphthalate <=> CO2 + Protocatechuate. EC 4.1.1.69; KEGG R01634; MetaCyc 34-DIHYDROXYPHTHALATE-DECARBOXYLASE-RXN; Rhea 18601, 18602, 18603, 18604; also called 3,4-Dihydroxyphthalate carboxy-lyase; 3,4-dihydroxyphthalate carboxy-lyase; 3,4-dihydroxyphthalate decarboxylase
Glutaconyl-1-CoA carboxy-lyase (rxn02169): H+ + Glutaconyl-1-CoA => CO2 + Crotonyl-CoA. EC 4.1.1.70, 7.2.4.e; KEGG R03028; MetaCyc GLUTACONYL-COA-DECARBOXYLASE-RXN, RXN-19739; also called 4-carboxybut-2-enoyl-CoA carboxy-lyase; 4-carboxybut-2-enoyl-CoA carboxy-lyase (but-2-enoyl-CoA-forming); glutaconyl coenzyme A decarboxylase; glutaconyl-CoA decarboxylase
glutaconyl coenzyme A decarboxylase (rxn19825): H+ + Glutaconyl-1-CoA => CO2 + Crotonyl-CoA. EC 4.1.1.70, 7.2.4.e; KEGG R03028; MetaCyc GLUTACONYL-COA-DECARBOXYLASE-RXN, RXN-19739; also called 4-carboxybut-2-enoyl-CoA carboxy-lyase; 4-carboxybut-2-enoyl-CoA carboxy-lyase (but-2-enoyl-CoA-forming); Glutaconyl-1-CoA carboxy-lyase; glutaconyl-1-CoA carboxy-lyase; obsolete duplicate of rxn02169
2-Oxoglutarate carboxy-lyase (rxn00203): 2-Oxoglutarate + H+ => CO2 + 4-Oxobutanoate. EC 4.1.1.71; dG'0 -4.1 +/- 0.9 kcal/mol (Group contribution); KEGG R00272; MetaCyc RXN-7774; BiGG OXGDC; Rhea 10524, 10525, 10526, 10527; also called 2-oxoglutarate carboxy-lyase (succinate-semialdehyde-forming); 2-oxoglutarate decarboxylase; alpha-ketoglutarate decarboxylase; alpha-ketoglutaric decarboxylase
alpha-ketoglutarate decarboxylase (rxn00442): 2-Oxoglutarate + TPP + H+ <=> CO2 + Succinatesemialdehyde-thiamindiphosphateanion. EC 4.1.1.71; BiGG OXGDC2; also called 2-oxoglutarate decarboxylase; 2-oxoglutaratedecarboxylase
alpha-ketoglutarate decarboxylase (rxn24434): 2-Oxoglutarate + H+ => CO2 + 4-Oxobutanoate. EC 4.1.1.71; dG'0 -4.1 +/- 0.9 kcal/mol (Group contribution); KEGG R00272; MetaCyc RXN-7774; BiGG OXGDC; Rhea 10524, 10525, 10526, 10527; also called 2-Oxoglutarate carboxy-lyase; 2-oxoglutarate carboxy-lyase; 2-oxoglutarate carboxy-lyase (succinate-semialdehyde-forming); 2-oxoglutarate decarboxylase; obsolete duplicate of rxn00203
(3S)-3-Methyl-2-oxopentanoate carboxy-lyase (rxn02748): H+ + 3MOP => CO2 + 2-Methylbutanal. EC 4.1.1.72; dG'0 -4.1 +/- 1.0 kcal/mol (Group contribution); KEGG R03894; MetaCyc 4.1.1.72-RXN; BiGG 3MOPDC; Rhea 21108, 21109, 21110, 21111; also called (3S)-3-methyl-2-oxopentanoate carboxy-lyase (2-methylbutanal-forming); 3-Methyl-2-oxopentanoate decarboxylase; BCKA; branched-chain alpha-keto acid decarboxylase
branched-chain oxo acid decarboxylase (rxn18924): H+ + 3MOP => CO2 + 2-Methylbutanal. EC 4.1.1.72; dG'0 -4.1 +/- 1.0 kcal/mol (Group contribution); KEGG R03894; MetaCyc 4.1.1.72-RXN; BiGG 3MOPDC; Rhea 21108, 21109, 21110, 21111; also called (3S)-3-Methyl-2-oxopentanoate carboxy-lyase; (3S)-3-methyl-2-oxopentanoate carboxy-lyase; (3S)-3-methyl-2-oxopentanoate carboxy-lyase (2-methylbutanal-forming); 3-Methyl-2-oxopentanoate decarboxylase; obsolete duplicate of rxn02748
(R,R)-tartrate carboxy-lyase (D-glycerate-forming) (rxn01285): H+ + Tartrate => CO2 + Glycerate. EC 4.1.1.73; dG'0 -3.1 +/- 1.1 kcal/mol (Group contribution); KEGG R01751; MetaCyc TARTRATE-DECARBOXYLASE-RXN; BiGG TARTDC; Rhea 13317, 13318, 13319, 13320; also called (R,R)-Tartrate carboxy-lyase; (R,R)-tartrate carboxy-lyase; Tartrate decarboxylase; tartrate decarboxylase
2-Aryl-2-methylmalonate carboxy-lyase (rxn03509): H+ + 2-Aryl-2-methylmalonate <=> CO2 + 2-Arylpropionate. EC 4.1.1.76; KEGG R05173; MetaCyc 4.1.1.76-RXN; also called 2-aryl-2-methylmalonate carboxy-lyase (2-arylpropanoate-forming); 2-aryl-2-methylmalonate carboxy-lyase (2-arylpropionate-forming); AMDASE; arylmalonate decarboxylase
4-Oxalocrotonate carboxy-lyase (rxn01894): H+ + 4-Oxalocrotonate => CO2 + Oxopent-4-enoate. EC 4.1.1.77; KEGG R02602; BiGG 4OD
2-Oxo-5-methyl-cis-muconate carboxy-lyase (rxn03675): H+ + 2-Oxo-5-methyl-cis-muconate => CO2 + 2-Hydroxy-cis-hex-2,4-dienoate. EC 4.1.1.77; KEGG R05374; BiGG 4OD2; also called 4-oxalocrotonate decarboxylase(p-xylene)
4-oxalocrotonate carboxy-lyase (rxn18926): H+ + (2Z)-5-oxohex-2-enedioate => CO2 + 2-keto-4-pentenoate. EC 4.1.1.77; MetaCyc 4.1.1.77-RXN; also called (2Z)-5-oxohex-2-enedioate carboxy-lyase (2-oxopent-4-enoate-forming); 4-oxalocrotonate decarboxylase
RXN-8841.c (rxn25188): H+ + 2-Oxo-5-methyl-cis-muconate => CO2 + 2-oxo-4-hexenoate. EC 4.1.1.77; MetaCyc RXN-8841
acetylenedicarboxylate carboxy-lyase (pyruvate-forming) (rxn00163): H2O + H+ + 2-Butynedioic acid => CO2 + Pyruvate. EC 4.1.1.78; KEGG R00218; MetaCyc 4.1.1.78-RXN; Rhea 17733, 17734, 17735, 17736; also called acetylenedicarboxylate carboxy-lyase; acetylenedicarboxylate decarboxylase; acetylenedicarboxylate hydrase; acetylenedicarboxylate hydratase
2-Hydroxyethylenedicarboxylate hydro-lyase (rxn02917): enol-Oxaloacetate => H2O + 2-Butynedioic acid. EC 4.1.1.78; KEGG R04177; MetaCyc RXN-21382
sulfopyruvate carboxy-lyase (rxn04026): H+ + 3-Sulfopyruvate => CO2 + Sulfoacetaldehyde. EC 4.1.1.79; KEGG R05774; MetaCyc R231-RXN; BiGG SPDC; Rhea 20948, 20949, 20950, 20951; also called 3-sulfopyruvate carboxy-lyase (2-sulfoacetaldehyde-forming); sulfopyruvate decarboxylase
sulfopyruvate carboxy-lyase (rxn33438): H+ + 3-Sulfopyruvate => CO2 + Sulfoacetaldehyde. EC 4.1.1.79; KEGG R05774; MetaCyc R231-RXN; BiGG SPDC; Rhea 20948, 20949, 20950, 20951; also called 3-sulfopyruvate carboxy-lyase (2-sulfoacetaldehyde-forming); sulfopyruvate decarboxylase; obsolete duplicate of rxn04026, rxn33442, rxn33453
sulfopyruvate carboxy-lyase (rxn33442): H+ + 3-Sulfopyruvate => CO2 + Sulfoacetaldehyde. EC 4.1.1.79; KEGG R05774; MetaCyc R231-RXN; BiGG SPDC; Rhea 20948, 20949, 20950, 20951; also called 3-sulfopyruvate carboxy-lyase (2-sulfoacetaldehyde-forming); sulfopyruvate decarboxylase; obsolete duplicate of rxn04026, rxn33438, rxn33453
sulfopyruvate carboxy-lyase (rxn33453): H+ + 3-Sulfopyruvate => CO2 + Sulfoacetaldehyde. EC 4.1.1.79; KEGG R05774; MetaCyc R231-RXN; BiGG SPDC; Rhea 20948, 20949, 20950, 20951; also called 3-sulfopyruvate carboxy-lyase (2-sulfoacetaldehyde-forming); sulfopyruvate decarboxylase; obsolete duplicate of rxn04026, rxn33438, rxn33442
4-hydroxyphenylpyruvate carboxy-lyase (rxn02396): H+ + p-hydroxyphenylpyruvate => CO2 + 4-Hydroxyphenylacetaldehyde. EC 4.1.1.80; KEGG R03341; MetaCyc 4.1.1.80-RXN; Rhea 18697, 18698, 18699, 18700; also called 4-hydroxyphenylpyruvate carboxy-lyase (4-hydroxyphenylacetaldehyde-forming); 4-hydroxyphenylpyruvate decarboxylase
L-threonine-O-3-phosphate carboxy-lyase (rxn04385): H+ + L-Threonine phosphate => CO2 + (R)-1-Aminopropan-2-yl phosphate. EC 4.1.1.81; dG'0 -3.1 +/- 1.1 kcal/mol (Group contribution); KEGG R06530; MetaCyc 4.1.1.81-RXN; BiGG THRPD; Rhea 11492, 11493, 11494, 11495; also called CobD; L-threonine-O-3-phosphate carboxy-lyase [(R)-1-aminopropan-2-yl-phosphate-forming]; L-threonine-O-3-phosphate decarboxylase; threonine-phosphate decarboxylase
3-phosphonopyruvate carboxy-lyase (rxn02845): H+ + 3-Phosphonopyruvate => CO2 + Phosphonoacetaldehyde. EC 4.1.1.82; KEGG R04053; MetaCyc 4.1.1.82-RXN; Rhea 20768, 20769, 20770, 20771; also called 3-phosphonopyruvate carboxy-lyase (2-phosphonoacetaldehyde-forming); phosphonopyruvate decarboxylase
4-hydroxyphenylacetate carboxy-lyase (rxn05061): H+ + 4-Hydroxyphenylacetate => CO2 + p-Cresol. EC 4.1.1.83; KEGG R07312; MetaCyc 4.1.1.83-RXN; Rhea 22732, 22733, 22734, 22735; also called 4-(hydroxyphenyl)acetate carboxy-lyase (4-methylphenol-forming); 4-Hpd; 4-hydroxyphenylacetate decarboxylase; p-Hpd
D-dopachrome carboxy-lyase (rxn05062): H+ + D-Dopachrome => CO2 + DHI. EC 4.1.1.84; KEGG R07313; MetaCyc 4.1.1.84-RXN; Rhea 18441, 18442, 18443, 18444; also called D-dopachrome carboxy-lyase (5,6-dihydroxyindole-forming); D-dopachrome decarboxylase; D-dopachrome tautomerase; D-tautomerase
3-dehydro-L-gulonate-6-phosphate carboxy-lyase (rxn04928): H+ + 3-keto-L-gulonate-6-phosphate => CO2 + L-Xylulose 5-phosphate. EC 4.1.1.85; KEGG R07125; MetaCyc RXN0-705; BiGG KG6PDC; Rhea 14353, 14354, 14355, 14356; also called 3-dehydro-L-gulonate-6-phosphate carboxy-lyase (L-xylulose-5-phosphate-forming); 3-dehydro-L-gulonate-6-phosphate decarboxylase; 3-keto-L-gulonate 6-phosphate decarboxylase; KGPDC
L-2,4-diaminobutanoate carboxy-lyase (rxn07465): H+ + L-2,4-Diaminobutyrate => CO2 + 1,3-Propanediamine. EC 4.1.1.86; KEGG R07650; MetaCyc 4.1.1.86-RXN; Rhea 15689, 15690, 15691, 15692; also called DABA DC; L-2,4-diaminobutanoate carboxy-lyase (propane-1,3-diamine-forming); L-2,4-diaminobutyrate decarboxylase; diaminobutyrate decarboxylase
malonyl-S-ACP decarboxylase (rxn25793): H+ + Malonate-Decarboxylases-Malonyl-Form <=> CO2 + Malonate-Decarboxylases-Acetyl-Form. EC 4.1.1.87; MetaCyc RXN-9730; also called MdcD,E; MdcD/MdcE; malonyl-S-acyl-carrier protein decarboxylase; malonyl-[acyl-carrier-protein] carboxy-lyase
malonate carboxy-lyase (biotin-independent/biotin-dependent) (rxn12206): H+ + Malonate => CO2 + Acetate. EC 4.1.1.88, 4.1.1.89; dG'0 -6.5 +/- 1.1 kcal/mol (Group contribution); KEGG R09483; MetaCyc RXN-19735, RXN-9774, RXN-9782; Rhea 25896, 25897, 25898, 25899; also called MDC; biotin-independent malonate decarboxylase; malonate carboxy-lyase (biotin-independent); malonate decarboxylase
peptidyl-glutamate 4-carboxylase (2-methyl-3-phytyl-1,4-naphthoquinone-epoxidizing) (rxn12005): H2O + H+ + Vitamin K1 oxide + Gla protein <=> O2 + CO2 + Phytonadiol + Gla protein precursor. EC 4.1.1.90; KEGG R05144
peptidyl-glutamate 4-carboxylase (menaquinone-epoxidizing) (rxn16837): H2O + H+ + Gla protein + 2,3-Epoxymenaquinone <=> O2 + CO2 + Menaquinol + Gla protein precursor. EC 4.1.1.90; KEGG R09991
peptidyl-glutamate 4-carboxylase (rxn21041): H2O + Vitamin K1 oxide + CPD-11500 <=> O2 + CO2 + CPD-11501 + Protein-Glutamates. EC 4.1.1.90; MetaCyc RXN-10683; also called gamma-glutamyl carboxylase; peptidyl-glutamate 4-carboxylase (2-methyl-3-phytyl-1,4-naphthoquinone-epoxidizing); vitamin K-dependent carboxylase; not balanced as written (MI:C:-20/H:-40/R:1|CI:1)
unnamed reaction (rxn48044): H2O + H+ + Vitamin K1 oxide + CPD-11500 <=> O2 + CO2 + Phytonadiol + Protein-alpha-L-Glutamates. EC 4.1.1.90; MetaCyc RXN-10683
salicylate carboxy-lyase (rxn16381): H+ + SALC => CO2 + Phenol. EC 4.1.1.91; KEGG R09539; MetaCyc RXN-11736; Rhea 30703, 30704, 30705, 30706; also called Scd; salicylate decarboxylase; salicylic acid decarboxylase
indole-3-carboxylate carboxy-lyase (rxn16330): H+ + Indole-3-carboxylate => CO2 + indol. EC 4.1.1.92; KEGG R09488; MetaCyc RXN-12341; Rhea 31015, 31016, 31017, 31018; also called indole-3-carboxylate decarboxylase
pyrrole-2-carboxylate carboxy-lyase (rxn16636): H+ + Pyrrole-2-carboxylate => CO2 + Pyrrole. EC 4.1.1.93; KEGG R09794; Rhea 31375, 31376, 31377, 31378
pyrrole-2-carboxylate carboxy-lyase (rxn16637): H2O + Pyrrole-2-carboxylate => H2CO3 + Pyrrole. EC 4.1.1.93; dG'0 -3.9 +/- 0.5 kcal/mol (eQuilibrator); KEGG R09795; Rhea 31379, 31380, 31381, 31382
pyrrole-2-carboxylate decarboxylase (rxn22787): H2O + Pyrrole-2-carboxylate => H2CO3 + Pyrroles. EC 4.1.1.93; dG'0 -3.9 +/- 0.5 kcal/mol (eQuilibrator); MetaCyc RXN-12342; also called pyrrole-2-carboxylate carboxy-lyase
pyrrole-2-carboxylate decarboxylase (rxn22858): H+ + Pyrrole-2-carboxylate => CO2 + Pyrroles. EC 4.1.1.93; MetaCyc RXN-12388; also called pyrrole-2-carboxylate carboxy-lyase
(S)-ethylmalonyl-CoA carboxy-lyase (butanoyl-CoA-forming) (rxn16805): H+ + Ethylmalonyl-CoA => CO2 + Butyryl-CoA. EC 4.1.1.94; KEGG R09958; MetaCyc RXN-13029; Rhea 32131, 32132, 32133, 32134; also called ethylmalonyl-coA decarboxylase
RXN-6201.x (rxn24134): H+ + 5-Hydroxy-2-oxo-4-ureido-2,5-dihydro-1H-imidazole-5-carboxylate => CO2 + (S)(+)-Allantoin. EC 4.1.1.97; KEGG R06604; MetaCyc RXN-6201; Rhea 26301, 26302, 26303, 26304; also called 5-hydroxy-2-oxo-4-ureido-2,5-dihydro-1H-imidazole-5-carboxylate carboxy-lyase [(S)-allantoin-forming]
unnamed reaction (rxn40324): ATP + 5-phosphomevalonate => ADP + Phosphate + CO2 + Isopentenyl phosphate. EC 4.1.1.99; KEGG R10561; MetaCyc RXN-10067; Rhea 40955, 40956, 40957, 40958
unnamed reaction (rxn41907): H+ + Prephenate => CO2 + 3-[(4R)-4-hydroxycyclohexa-1,5-dien-1-yl]-2-oxopropanoate. EC 4.1.1.100; MetaCyc RXN-16263; Rhea 33499, 33500, 33501, 33502
malolactic enzyme (rxn11132): H+ + L-Malate => CO2 + L-Lactate. EC 4.1.1.101; dG'0 -4.9 +/- 0.8 kcal/mol (Group contribution); MetaCyc RXN-16819; Rhea 46276, 46277, 46278, 46279
unnamed reaction (rxn46560): H+ + 2,6-dihydroxybenzoate => CO2 + Resorcin. EC 4.1.1.103; MetaCyc RXN-17555; Rhea 49464, 49465, 49466, 49467
unnamed reaction (rxn41039): H+ + (2R)-2-hydroxy-3-oxo-4-(phosphonatooxy)butanoate => CO2 + Glycerone-phosphate. EC 4.1.1.104; dG'0 -3.1 +/- 0.9 kcal/mol (Group contribution); MetaCyc RXN-18589; Rhea 52416, 52417, 52418, 52419
L-Tryptophan decarboxy-lyase (rxn00484): L-Tryptophan + H+ => CO2 + Tryptamine. EC 4.1.1.105, 4.1.1.28; KEGG R00685; MetaCyc AROMATIC-L-AMINO-ACID-DECARBOXYLASE-RXN; Rhea 30339, 30340, 30341, 30342; also called Aromatic-L-amino-acid decarboxylase; DOPA decarboxylase; Hydroxytryptophan decarboxylase; Tryptophan decarboxylase
Aromatic-L-amino-acid decarboxylase (rxn32690): L-Tryptophan + H+ => CO2 + Tryptamine. EC 4.1.1.105, 4.1.1.28; KEGG R00685; MetaCyc AROMATIC-L-AMINO-ACID-DECARBOXYLASE-RXN; Rhea 30339, 30340, 30341, 30342; also called DOPA decarboxylase; Hydroxytryptophan decarboxylase; L-Tryptophan decarboxy-lyase; Tryptophan decarboxylase; obsolete duplicate of rxn00484
unnamed reaction (rxn43333): H+ + ocdca + hn <=> CO2 + Heptadecane. EC 4.1.1.106; MetaCyc RXN-19210
unnamed reaction (rxn41184): H2O + O2 + H+ + L-Dopa => CO2 + NH3 + H2O2 + Protocatechuatealdehyde. EC 4.1.1.107; MetaCyc RXN-19275; Rhea 55524, 55525, 55526, 55527
unnamed reaction (rxn47087): H2O + O2 + H+ + L-Tyrosine => CO2 + NH3 + H2O2 + 4-Hydroxyphenylacetaldehyde. EC 4.1.1.108; MetaCyc RXN-19274; Rhea 55528, 55529, 55530, 55531
RXN-8990.c (rxn25282): H2O + O2 + L-Phenylalanine + H+ => CO2 + NH3 + H2O2 + alpha-Tolualdehyde. EC 4.1.1.109; MetaCyc RXN-8990; Rhea 55532, 55533, 55534, 55535
unnamed reaction (rxn41263): 3,5-diphosphomevalonate => Phosphate + CO2 + Isopentenyl phosphate. EC 4.1.1.110; MetaCyc RXN-15649; Rhea 56500, 56501, 56502, 56503
unnamed reaction (rxn41217): 2 H+ + Siroheme <=> 2 CO2 + 12,18-didecarboxysiroheme. EC 4.1.1.111; MetaCyc RXN-15805